Curated chemical-gene interactions, Comparative Toxicogenomics Database
Organism: Mus musculus

Interactions in context:
- ABCB1A protein affects the susceptibility to the compound (PMID 33171190)
- ABCC2 protein affects the susceptibility to the compound (PMID 33171190)
- ABCG2 protein affects the susceptibility to the compound (PMID 33171190)
- [BMAL1 protein affects the expression of CYP3A11 mRNA] which affects the susceptibility to the compound (PMID 31150629)
- [BMAL1 protein affects the expression of CYP3A11 protein] which affects the metabolism of the compound (PMID 31150629)
- CYP3A11 protein results in increased metabolism of the compound (PMID 31150629)

Effects on cell and tissue processes:
- ABCB1A protein affects the reaction [the compound results in increased apoptotic chromosome condensation], in Dentate Gyrus (PMID 33171190)
- ABCC2 protein affects the reaction [the compound results in increased apoptotic chromosome condensation], in Dentate Gyrus (PMID 33171190)
- the compound results in increased apoptotic chromosome condensation, in Dentate Gyrus (PMID 33171190)
- ABCB1A protein affects the reaction [the compound results in decreased behavioral response to acetic acid induced pain], in Body Regions (PMID 33171190)
- ABCG2 protein affects the reaction [the compound results in decreased behavioral response to acetic acid induced pain], in Body Regions (PMID 33171190)
- the compound results in decreased behavioral response to acetic acid induced pain, in Body Regions (PMID 33171190)
- ABCB1A protein affects the reaction [the compound results in increased inflammatory response], in Dentate Gyrus (PMID 33171190)
- ABCC2 protein affects the reaction [the compound inhibits the reaction [Carrageenan results in increased inflammatory response]], in Foot (PMID 33171190)
- ABCC2 protein affects the reaction [the compound results in increased inflammatory response], in Dentate Gyrus (PMID 33171190)
- ABCG2 protein affects the reaction [the compound inhibits the reaction [Carrageenan results in increased inflammatory response]], in Foot (PMID 33171190)
- the compound inhibits the reaction [Carrageenan results in increased inflammatory response], in Foot (PMID 33171190)
- the compound results in increased inflammatory response, in Dentate Gyrus (PMID 33171190)
- [ABCB1A protein affects the susceptibility to the compound] which affects regulation of heart rate, in Heart (PMID 33171190)
- [ABCC2 protein affects the susceptibility to the compound] which affects regulation of heart rate, in Heart (PMID 33171190)
- [ABCG2 protein affects the susceptibility to the compound] which affects regulation of heart rate, in Heart (PMID 33171190)

Compound: hypaconitine (MeSH C058309)
